Reaction: Phosphatidylethanolamine(18:0/20:5(5Z,8Z,11Z,14Z,17Z)) + H2O = 1-octadecanoyl-sn-glycero-3-phosphoethanolamine + (5Z,8Z,11Z,14Z,17Z)-eicosapentaenoate
Not balanced or not checked.
Compounds:
- Phosphatidylethanolamine(18:0/20:5(5Z,8Z,11Z,14Z,17Z)) (MNXM1093873; biggM:pe180205n3)
- H2O (WATER; mnx:WATER), H2O, charge 0, SMILES [H]O[H]
- 1-octadecanoyl-sn-glycero-3-phosphoethanolamine (MNXM722840; chebi:75036), C23H48NO7P, charge 0, SMILES CCCCCCCCCCCCCCCCCC(=O)OC[C@@H](O)COP(=O)([O-])OCC[NH3+]
- (5Z,8Z,11Z,14Z,17Z)-eicosapentaenoate (MNXM727959; chebi:58562), C20H29O2, charge -1, SMILES CC/C=C\C/C=C\C/C=C\C/C=C\C/C=C\CCCC(=O)[O-]

The same reaction in each source database:
- BiGG: H+ + Timnodonic acid C20:5, n-3 + 1-Acyl-sn-glycero-3-phosphoethanolamine (n-C18:0) = H2O H2O + Phosphatidylethanolamine(18:0/20:5(5Z,8Z,11Z,14Z,17Z))

Names: Phospholipase A2 (18:0/20:5(5Z,8Z,11Z,14Z,17Z)) (phosphatidylethanolamine)

Source identifiers: BiGG PLA2PE_STC_EPA_c
MetaNetX MNXR161021
